Alternate Carbon and Nitrogen source, D Amino acids Metabolism in Pseudomonas putida KT2440
Subsystem of iJN1463, a genome-scale metabolic model of Pseudomonas putida KT2440. It holds 15 reactions and 7 genes.

reaction | equation | compartment | EC | gene rule | PMID
DAAD: D-Amino acid dehydrogenase | D-Alanine + FAD + H2O => FADH2 + Ammonium + Pyruvate | cytosol | 1.4.99.1 | dadA-I [PP_4434] or dadA-II [PP_5270] | -
DLASNR: Asparagine racemase | L-Asparagine <=> D Asparagine | cytosol | - | alr [PP_3722] | -
DLCYSR: Cysteine racemase | L-Cysteine <=> D-Cysteine | cytosol | - | alr [PP_3722] | -
DAAD11: D Amino acid dehydrogenase  tyr D | FAD + H2O + D Tyrosine => 3-(4-Hydroxyphenyl)pyruvate + FADH2 + Ammonium | cytosol | - | dadA-II [PP_5270] or dadA-I [PP_4434] or dauA [PP_2246] | -
DAAD12: D Amino acid dehydrogenase  val D | FAD + H2O + D Valine => 3-Methyl-2-oxobutanoate + FADH2 + Ammonium | cytosol | - | dadA-II [PP_5270] or dadA-I [PP_4434] or dauA [PP_2246] | -
DAAD2: D Amino acid dehydrogenase  arg D | D-Arginine + FAD + H2O => 2-Oxoarginine + FADH2 + Ammonium | cytosol | - | dadA-II [PP_5270] or dadA-I [PP_4434] or dauA [PP_2246] | -
DAAD3: D Amino acid dehydrogenase  leu D | FAD + H2O + D Leucine => 4-Methyl-2-oxopentanoate + FADH2 + Ammonium | cytosol | - | dadA-II [PP_5270] or dadA-I [PP_4434] or dauA [PP_2246] | -
DAAD5: D Amino acid dehydrogenase  orn D | FAD + H2O + D-Ornithine => 5-Amino-2-oxopentanoate + FADH2 + Ammonium | cytosol | - | dadA-II [PP_5270] or dadA-I [PP_4434] or dauA [PP_2246] | -
PHET: D Amino acid dehydrogenase  phe D | FAD + H2O + D-phenylalanine => FADH2 + Ammonium + Phenylpyruvate | cytosol | - | dadA-II [PP_5270] or dadA-I [PP_4434] or dauA [PP_2246] | -
DAAD7: D Amino acid dehydrogenase  pro D | FAD + D-Proline => 1-Pyrroline-2-carboxylate + FADH2 + H+ | cytosol | - | dadA-II [PP_5270] or dadA-I [PP_4434] or dauA [PP_2246] | -
1P2CBXLR: Delta1 piperideine 2 carboxylate reductase | 1-Pyrroline-2-carboxylate + 2 H+ + NADPH => NADP+ + L-Proline | cytosol | - | dpkA [PP_3591] | -
DAAD8: D Amino acid dehydrogenase  ser D | FAD + H2O + D-Serine => FADH2 + Hydroxypyruvate + Ammonium | cytosol | - | dadA-II [PP_5270] or dadA-I [PP_4434] | -
DLMETR: Methionine racemase | L-Methionine <=> D-Methionine | cytosol | - | alr [PP_3722] | -
DAAD4: D Amino acid dehydrogenase  D met | FAD + H2O + D-Methionine => 2-keto-4-methylthiobutyrate + FADH2 + Ammonium | cytosol | - | dadA-II [PP_5270] or dadA-I [PP_4434] or dauA [PP_2246] | -
UNK3: 2-keto-4-methylthiobutyrate transamination | 2-keto-4-methylthiobutyrate + L-Glutamate => 2-Oxoglutarate + L-Methionine | cytosol | 2.6.1.57, 2.6.1.5 | amaC [PP_3590] or tyrB [PP_1972] | -